The regulatory role of the uncharacterized TF YiaJ is involved in the utilization of l-ascorbate in E. coli K-12 MG1655
Systematic discovery of uncharacterized transcription factors in Escherichia coli K-12 MG1655. Ye Gao, et al. Nucleic Acids Res. 2018 Nov 16;46(20):10682-10696. PMC6237786, F4

The regulatory role of the uncharacterized TF YiaJ is involved in the utilization of l-ascorbate in E. coli K-12 MG1655. (A) YiaJ binding sites at the promoter region between yiaJ and the yiaKLMNO-lyxK-sgbH-sgbU-sgbE operon. (B) Expression changes for genes in the yiaJ deletion strain in the yiaKLMNO-lyxK-sgbH-sgbU-sgbE operon compared to the wild type strain. (C) The proposed function of YiaJ is to repress the ascorbate utilization pathway, therefore regulating the level of d-xylulose-5-P that feeds into the pentose phosphate pathway. (D) Growth curve of wild type and yiaJ deletion strains at ascorbate as the carbon source under anaerobic and microaerobic conditions, respectively.

Automatic matches of the figure's words to Homo sapiens gene names (unchecked): PTS
